Curated chemical-gene interactions, Comparative Toxicogenomics Database
Organism: Bos taurus

The compound results in decreased activity of protein:
- XDH (PMID 1314387)

Interactions in context:
- the compound inhibits the reaction [Oxygen deficiency results in increased transport of ALB protein] (PMID 1314387)

Compound: Tungsten (MeSH D014414)
